Automatic matches of the figure's words to Homo sapiens gene names (unchecked): RAG1, TP53, RAG2

Caption: Schematic representation of V(D)J recombination in the context of the cell cycle. Gene segments are shown as filled boxes, and recombination signals sequences (RSS) as triangles. For the joining phase, only gene segments are shown, as the excised RSS-flanked DNA fragments are omitted for clarity. RAG1 protein expression is constant throughout the cell cycle, whereas RAG2 is degraded at the onset of S phase. The T490A mutation (red line) keeps RAG2 stable even in S and G2-M. RAG cleavage products are largely repaired by non-homologous end joining (NHEJ) during G01–G1 phase, with alternative end-joining (A-EJ) serving as a back-up pathway. At the entry to S phase, degradation of RAG2 facilitates the completion of the joining phase of V(D)J recombination, and subsequently no new DNA cleavage is initiated. In contrast, RAG2 T490A does not affect V(D)J recombination in G0–G1, but it now allows for DNA cleavage in S phase. Although some end-joining might still occur exclusively by canonical NHEJ activities, DNA repair at this point largely involves homologous recombination (HR) repair factors. The latter scenario can lead to translocations, but the survival of respective cells is suppressed by p53.
Paper: RAG2 unleashed: lymphocytes beware. Sebastian D. Fugmann. Immunity. ;34(2):137-139. PMC3059897, F1
Pathway figure: Schematic representation of V(D)J recombination in the context of the cell cycle
